Protein: RASGRF1 (Ras protein specific guanine nucleotide releasing factor 1)
Organism: Homo sapiens
Source: PhosphoSitePlus regulatory sites
Protein type: GEF; GEF, Ras
UniProt: Q13972

Modified sites with a known effect (1):
- S927 phosphorylation: KEKYRRMsLASAGFP | function: activity, induced | note: necessary but not sufficient for RasGRF1 activation | PMID 10601308
